UraR regulon
Burkholderia xenovorans LB400, RegPrecise 3

Biological process: Pyrimidine utilization
Effector: Uracil
Regulator family: GntR/Others
Regulator locus tag: Bxe_A1922
Regulog: UraR - Burkholderia
Regulator type: Transcription factor
Size: 1 genes in 1 operons
Method: comparative genomics reconstruction; positions are relative to the first gene's start codon

Regulated operons:
Operon uraR
  Sites: TTTGTTGACAAA at -210 (score 5.2); ATTGTTGACAAT at -56 (score 5.2)
  uraR (Bxe_A1922): Predicted transcriptional regulator for pyrimidine utilization, GntR family
